PathWhiz transport with no transporter recorded (Rattus norvegicus)

PE(18:1(11Z)/22:2(13Z,16Z)): Endoplasmic Reticulum Membrane => Mitochondrial membrane
PC(18:1(11Z)/22:2(13Z,16Z)): Endoplasmic Reticulum Membrane <=> Mitochondrial membrane
PE(18:1(11Z)/22:4(7Z,10Z,13Z,16Z)): Mitochondrial Inner Membrane => Mitochondrial membrane
PE(18:1(11Z)/22:4(7Z,10Z,13Z,16Z)): Endoplasmic Reticulum Membrane => Mitochondrial membrane
PC(18:1(11Z)/22:4(7Z,10Z,13Z,16Z)): Endoplasmic Reticulum Membrane <=> Mitochondrial membrane
PE(18:1(11Z)/22:5(4Z,7Z,10Z,13Z,16Z)): Mitochondrial Inner Membrane => Mitochondrial membrane
PE(18:1(11Z)/22:5(4Z,7Z,10Z,13Z,16Z)): Endoplasmic Reticulum Membrane => Mitochondrial membrane
PC(18:1(11Z)/22:5(4Z,7Z,10Z,13Z,16Z)): Endoplasmic Reticulum Membrane <=> Mitochondrial membrane
PE(18:1(11Z)/22:5(7Z,10Z,13Z,16Z,19Z)): Mitochondrial Inner Membrane => Mitochondrial membrane
PE(18:1(11Z)/22:5(7Z,10Z,13Z,16Z,19Z)): Endoplasmic Reticulum Membrane => Mitochondrial membrane
PC(18:1(11Z)/22:5(7Z,10Z,13Z,16Z,19Z)): Endoplasmic Reticulum Membrane <=> Mitochondrial membrane
PE(18:1(11Z)/22:6(4Z,7Z,10Z,13Z,16Z,19Z)): Mitochondrial Inner Membrane => Mitochondrial membrane
PE(18:1(11Z)/22:6(4Z,7Z,10Z,13Z,16Z,19Z)): Endoplasmic Reticulum Membrane => Mitochondrial membrane
PC(18:1(11Z)/22:6(4Z,7Z,10Z,13Z,16Z,19Z)): Endoplasmic Reticulum Membrane <=> Mitochondrial membrane
PE(18:1(11Z)/24:0): Mitochondrial Inner Membrane => Mitochondrial membrane
PE(18:1(11Z)/24:0): Endoplasmic Reticulum Membrane => Mitochondrial membrane
PC(18:1(11Z)/24:0): Endoplasmic Reticulum Membrane <=> Mitochondrial membrane
PE(18:1(11Z)/24:1(15Z)): Mitochondrial Inner Membrane => Mitochondrial membrane
PE(18:1(11Z)/24:1(15Z)): Endoplasmic Reticulum Membrane => Mitochondrial membrane
PC(18:1(11Z)/24:1(15Z)): Endoplasmic Reticulum Membrane <=> Mitochondrial membrane
PE(18:1(9Z)/18:1(9Z)): Mitochondrial Inner Membrane => Mitochondrial membrane
PE(18:1(9Z)/18:1(9Z)): Endoplasmic Reticulum Membrane => Mitochondrial membrane
PC(18:1(9Z)/18:1(9Z)): Endoplasmic Reticulum Membrane <=> Mitochondrial membrane
PE(18:1(9Z)/18:2(9Z,12Z)): Mitochondrial Inner Membrane => Mitochondrial membrane
PE(18:1(9Z)/18:2(9Z,12Z)): Endoplasmic Reticulum Membrane => Mitochondrial membrane
PC(18:1(9Z)/18:2(9Z,12Z)): Endoplasmic Reticulum Membrane <=> Mitochondrial membrane
PE(18:1(9Z)/18:3(6Z,9Z,12Z)): Mitochondrial Inner Membrane => Mitochondrial membrane
PE(18:1(9Z)/18:3(6Z,9Z,12Z)): Endoplasmic Reticulum Membrane => Mitochondrial membrane
PC(18:1(9Z)/18:3(6Z,9Z,12Z)): Endoplasmic Reticulum Membrane <=> Mitochondrial membrane
PE(18:1(9Z)/18:3(9Z,12Z,15Z)): Mitochondrial Inner Membrane => Mitochondrial membrane
PE(18:1(9Z)/18:3(9Z,12Z,15Z)): Endoplasmic Reticulum Membrane => Mitochondrial membrane
PC(18:1(9Z)/18:3(9Z,12Z,15Z)): Endoplasmic Reticulum Membrane <=> Mitochondrial membrane
PE(18:1(9Z)/18:4(6Z,9Z,12Z,15Z)): Mitochondrial Inner Membrane => Mitochondrial membrane; Thyroxine: Endocytic Vesicle => Cytosol
PE(18:1(9Z)/18:4(6Z,9Z,12Z,15Z)): Endoplasmic Reticulum Membrane => Mitochondrial membrane
PC(18:1(9Z)/18:4(6Z,9Z,12Z,15Z)): Endoplasmic Reticulum Membrane <=> Mitochondrial membrane
PE(18:1(9Z)/20:0): Endoplasmic Reticulum Membrane => Mitochondrial membrane
PC(18:1(9Z)/20:0): Endoplasmic Reticulum Membrane <=> Mitochondrial membrane
PE(18:1(9Z)/20:1(11Z)): Mitochondrial Inner Membrane => Mitochondrial membrane
PE(18:1(9Z)/20:1(11Z)): Endoplasmic Reticulum Membrane => Mitochondrial membrane
PC(18:1(9Z)/20:1(11Z)): Endoplasmic Reticulum Membrane <=> Mitochondrial membrane
PE(18:1(9Z)/20:2(11Z,14Z)): Mitochondrial Inner Membrane => Mitochondrial membrane
PE(18:1(9Z)/20:2(11Z,14Z)): Endoplasmic Reticulum Membrane => Mitochondrial membrane
PC(18:1(9Z)/20:2(11Z,14Z)): Endoplasmic Reticulum Membrane <=> Mitochondrial membrane
PE(18:1(9Z)/20:3(5Z,8Z,11Z)): Mitochondrial Inner Membrane => Mitochondrial membrane
PE(18:1(9Z)/20:3(5Z,8Z,11Z)): Endoplasmic Reticulum Membrane => Mitochondrial membrane
PC(18:1(9Z)/20:3(5Z,8Z,11Z)): Endoplasmic Reticulum Membrane <=> Mitochondrial membrane
PE(18:1(9Z)/20:3(8Z,11Z,14Z)): Mitochondrial Inner Membrane => Mitochondrial membrane
PE(18:1(9Z)/20:3(8Z,11Z,14Z)): Endoplasmic Reticulum Membrane => Mitochondrial membrane
PC(18:1(9Z)/20:3(8Z,11Z,14Z)): Endoplasmic Reticulum Membrane <=> Mitochondrial membrane
PE(18:1(9Z)/20:4(5Z,8Z,11Z,14Z)): Mitochondrial Inner Membrane => Mitochondrial membrane
PE(18:1(9Z)/20:4(5Z,8Z,11Z,14Z)): Endoplasmic Reticulum Membrane => Mitochondrial membrane
PC(18:1(9Z)/20:4(5Z,8Z,11Z,14Z)): Endoplasmic Reticulum Membrane <=> Mitochondrial membrane
PE(18:1(9Z)/20:4(8Z,11Z,14Z,17Z)): Mitochondrial Inner Membrane => Mitochondrial membrane
PE(18:1(9Z)/20:4(8Z,11Z,14Z,17Z)): Endoplasmic Reticulum Membrane => Mitochondrial membrane
PC(18:1(9Z)/20:4(8Z,11Z,14Z,17Z)): Endoplasmic Reticulum Membrane <=> Mitochondrial membrane
PE(18:1(9Z)/20:5(5Z,8Z,11Z,14Z,17Z)): Mitochondrial Inner Membrane => Mitochondrial membrane
PE(18:1(9Z)/20:5(5Z,8Z,11Z,14Z,17Z)): Endoplasmic Reticulum Membrane => Mitochondrial membrane
PC(18:1(9Z)/20:5(5Z,8Z,11Z,14Z,17Z)): Endoplasmic Reticulum Membrane <=> Mitochondrial membrane
PE(18:1(9Z)/22:0): Mitochondrial Inner Membrane => Mitochondrial membrane
PE(18:1(9Z)/22:0): Endoplasmic Reticulum Membrane => Mitochondrial membrane
PC(18:1(9Z)/22:0): Endoplasmic Reticulum Membrane <=> Mitochondrial membrane
PE(18:1(9Z)/22:1(13Z)): Mitochondrial Inner Membrane => Mitochondrial membrane
PE(18:1(9Z)/22:1(13Z)): Endoplasmic Reticulum Membrane => Mitochondrial membrane
PC(18:1(9Z)/22:1(13Z)): Endoplasmic Reticulum Membrane <=> Mitochondrial membrane
PE(18:1(9Z)/22:2(13Z,16Z)): Mitochondrial Inner Membrane => Mitochondrial membrane
PE(18:1(9Z)/22:2(13Z,16Z)): Endoplasmic Reticulum Membrane => Mitochondrial membrane
PC(18:1(9Z)/22:2(13Z,16Z)): Endoplasmic Reticulum Membrane <=> Mitochondrial membrane
PE(18:1(9Z)/22:4(7Z,10Z,13Z,16Z)): Mitochondrial Inner Membrane => Mitochondrial membrane
PE(18:1(9Z)/22:4(7Z,10Z,13Z,16Z)): Endoplasmic Reticulum Membrane => Mitochondrial membrane
PC(18:1(9Z)/22:4(7Z,10Z,13Z,16Z)): Endoplasmic Reticulum Membrane <=> Mitochondrial membrane
PE(18:1(9Z)/22:5(4Z,7Z,10Z,13Z,16Z)): Mitochondrial Inner Membrane => Mitochondrial membrane
PE(18:1(9Z)/22:5(4Z,7Z,10Z,13Z,16Z)): Endoplasmic Reticulum Membrane => Mitochondrial membrane
PC(18:1(9Z)/22:5(4Z,7Z,10Z,13Z,16Z)): Endoplasmic Reticulum Membrane <=> Mitochondrial membrane
PE(18:1(9Z)/22:5(7Z,10Z,13Z,16Z,19Z)): Mitochondrial Inner Membrane => Mitochondrial membrane
PE(18:1(9Z)/22:5(7Z,10Z,13Z,16Z,19Z)): Endoplasmic Reticulum Membrane => Mitochondrial membrane
PC(18:1(9Z)/22:5(7Z,10Z,13Z,16Z,19Z)): Endoplasmic Reticulum Membrane <=> Mitochondrial membrane
PE(18:1(9Z)/22:6(4Z,7Z,10Z,13Z,16Z,19Z)): Mitochondrial Inner Membrane => Mitochondrial membrane
PE(18:1(9Z)/22:6(4Z,7Z,10Z,13Z,16Z,19Z)): Endoplasmic Reticulum Membrane => Mitochondrial membrane
PC(18:1(9Z)/22:6(4Z,7Z,10Z,13Z,16Z,19Z)): Endoplasmic Reticulum Membrane <=> Mitochondrial membrane
PE(18:1(9Z)/24:0): Mitochondrial Inner Membrane => Mitochondrial membrane
PE(18:1(9Z)/24:0): Endoplasmic Reticulum Membrane => Mitochondrial membrane
PC(18:1(9Z)/24:0): Endoplasmic Reticulum Membrane <=> Mitochondrial membrane
PE(18:1(9Z)/24:1(15Z)): Mitochondrial Inner Membrane => Mitochondrial membrane
PE(18:1(9Z)/24:1(15Z)): Endoplasmic Reticulum Membrane => Mitochondrial membrane
PC(18:1(9Z)/24:1(15Z)): Endoplasmic Reticulum Membrane <=> Mitochondrial membrane
PE(18:2(9Z,12Z)/18:2(9Z,12Z)): Mitochondrial Inner Membrane => Mitochondrial membrane
PE(18:2(9Z,12Z)/18:2(9Z,12Z)): Endoplasmic Reticulum Membrane => Mitochondrial membrane
PC(18:2(9Z,12Z)/18:2(9Z,12Z)): Endoplasmic Reticulum Membrane <=> Mitochondrial membrane
PE(18:2(9Z,12Z)/18:3(6Z,9Z,12Z)): Mitochondrial Inner Membrane => Mitochondrial membrane
PE(18:2(9Z,12Z)/18:3(6Z,9Z,12Z)): Endoplasmic Reticulum Membrane => Mitochondrial membrane
PC(18:2(9Z,12Z)/18:3(6Z,9Z,12Z)): Endoplasmic Reticulum Membrane <=> Mitochondrial membrane
PE(18:2(9Z,12Z)/18:3(9Z,12Z,15Z)): Mitochondrial Inner Membrane => Mitochondrial membrane
PE(18:2(9Z,12Z)/18:3(9Z,12Z,15Z)): Endoplasmic Reticulum Membrane => Mitochondrial membrane
PC(18:2(9Z,12Z)/18:3(9Z,12Z,15Z)): Endoplasmic Reticulum Membrane <=> Mitochondrial membrane
PE(18:2(9Z,12Z)/18:4(6Z,9Z,12Z,15Z)): Mitochondrial Inner Membrane => Mitochondrial membrane
PE(18:2(9Z,12Z)/18:4(6Z,9Z,12Z,15Z)): Endoplasmic Reticulum Membrane => Mitochondrial membrane
PC(18:2(9Z,12Z)/18:4(6Z,9Z,12Z,15Z)): Endoplasmic Reticulum Membrane <=> Mitochondrial membrane
PE(18:2(9Z,12Z)/20:0): Mitochondrial Inner Membrane => Mitochondrial membrane
PE(18:2(9Z,12Z)/20:0): Endoplasmic Reticulum Membrane => Mitochondrial membrane
PC(18:2(9Z,12Z)/20:0): Endoplasmic Reticulum Membrane <=> Mitochondrial membrane
PE(18:2(9Z,12Z)/20:1(11Z)): Mitochondrial Inner Membrane => Mitochondrial membrane